COMMOM PATHWAYS FOR ACTIVATION OF PROINFLAMMATORY GENE EXPRESSION BY G PROTEIN-COUPLED RECEPTORS IN PRIMARY LUNG EPITHELIAL AND ENDOTHELIAL CELLS
COMMOM PATHWAYS FOR ACTIVATION OF PROINFLAMMATORY GENE EXPRESSION BY G PROTEIN-COUPLED RECEPTORS IN PRIMARY LUNG EPITHELIAL AND ENDOTHELIAL CELLS. Weiyuan Chang, et al. Exp Lung Res. ;35(4):324-343. PMC2694966, F11

A proposed signaling pathway based on the results of the present study and that of Williams et al. [] is shown. See text for details. Abbreviations: DAG, diacylglycerol; Erk, extracellular regulated kinase; IKK, IκB kinase; IP3, inositol triphosphate; MEK, mitogen-activated protein kinase kinase; PKC, protein kinase C; PLC, phospholipase C.

Candidate Homo sapiens genes, from OCR of the figure and alias matching: KRAS, PLCB2, PLCB4, HRAS, MAPK1, PRKCD, PLCB1, PLCE1, PRKCQ, NRAS, PLCD1, PLCD4, PLCG2, TACR1, RAF1, BRAF, PRKCB, IKBKG, MAPK3, GNA11, PRKCZ, PRKCH, PLCB3, GNAQ, PLCG1, GNA14, PLCZ1, PTK2B, ARAF, IKBKB, NFKB1, PRKCE, PRKCG, PLCD3, PRKCI, GNA15, PRKCA, CHUK, PRKD3, MAP2K2, MAP2K1
